Caption: Regulation of gene expression by the TSPO ligand PK 11195. It is well known that the classical TSPO ligand PK 11195 can modulate mitochondrial TSPO functions such as Ca2+ release, ATP production, and ROS generation via modulation of mitochondrial proteins such as VDAC, ANT, and complexV (a.k.a. ATP(synth)ase). Ca2+ release, ATP production, and ROS are part of the mitochondrial – nuclear signaling pathway for regulation of nuclear gene expression. In this pathway, calcium sensitive proteins such as calcineurin and calmodulinKIV contribute to induction of expression of immediate early genes. The present study shows that PK 11195 exposure at first induces expression of immediate early genes, as well as other transcription factors (calcineurin, and calmodulinKIV are implicated in these effects), followed by changes in gene expression for enzymes and other proteins. Eventual potential functional implications include cell proliferation, cell migration, cell differentiation, cell death, inflammation, immune response, and tumorigenicity. While it is impossible to include all co-factors and context conditions into this diagram, it should be appreciated that by making small and big variations in the research paradigm, other final effects will become apparent regarding changes in function due to changes in gene expression, for example as a consequence of application of other TSPO ligands, TSPO knockdown, TSPO knockout, TSPO gene insertion, full medium, serum free medium, etc. The (*) and the (**) next to the phenomena modulated by PK 11195 indicate results from our present study (*) and from our previous studies (**). # indicates data from studies by others. (We consider it worthwhile for future studies to pay attention to the calcium sensitive proteins in the context of gene expression regulation via TSPO activities).
Paper: Classical and Novel TSPO Ligands for the Mitochondrial TSPO Can Modulate Nuclear Gene Expression: Implications for Mitochondrial Retrograde Signaling. Nasra Yasin, et al. Int J Mol Sci. 2017 Apr;18(4):786. PMC5412370, F10
Pathway figure: Regulation of gene expression by the TSPO ligand PK 11195
